TP53AIP1 (Homo sapiens): relations recorded in Comparative Toxicogenomics Database
Gene-to-gene relations here were derived automatically, often by joining two papers through a shared chemical. They need not mean that one gene acts on the other.

TP53AIP1 has its expression controlled by IFNA1; IFNA13; TP53 [PMID 11030628, 17349958, 17719542, 22334068].
TP53AIP1 has its state changed by ABCC1 [PMID 12018890, 15031205, 23052202]; AQP9 [PMID 15031205, 15336539, 16968895, 19100828, 23563754, 25953102]; CSF3 [PMID 15031205, 22940758]; SLC2A1 [PMID 15031205, 17064664].
TP53AIP1 is affected by (S)-naringenin [PMID 36235125]; 2-(2-amino-3-methoxyphenyl)chromen-4-one [PMID 15031205]; 5-aza-2'-deoxycytidine [PMID 18608210]; 5-fluorouracil [PMID 17971768]; Arsenic Trioxide [PMID 15031205, 16467208, 20458559]; CGP 52608 [PMID 28238834]; Lactic Acid [PMID 30851411]; benzo[a]pyrene [PMID 27901495]; bisphenol A [PMID 36235125]; crystal violet [PMID 24535435]; diazinon [PMID 22964155]; folic acid [PMID 21867686]; methylarsonous acid [PMID 20886546]; nickel atom [PMID 24768652].
TP53AIP1 is in a complex with RORA; TP53; TP73.